Pathway figure: Plant–microorganism interactions mediated by signaling molecules and communication mechanisms
Paper: The Role of Plant Growth-Promoting Bacteria in Soil Restoration: A Strategy to Promote Agricultural Sustainability. Mario Maciel-Rodríguez, et al. Microorganisms. 2025 Aug;13(8). PMC12388772, F6

Caption: Plant–microorganism interactions mediated by signaling molecules and communication mechanisms. Plants release chemical compounds that influence microbial behavior in the rhizosphere through processes such as quorum sensing (QS) and antibiosis. In response, microorganisms produce specific signaling molecules, including AHLs and other chemical signals, which can induce plant resistance, modulate root development, and shape the surrounding microbiota. Additionally, quorum quenching (QQ) serves as a regulatory mechanism that degrades or interferes with QS signals, modulating inter-organism interactions and controlling processes such as virulence and microbial competition. Colored bars and spheres in the figure represent distinct signaling pathways and microbial interactions associated with QS, antibiosis, and QQ processes. Color coding is used to visually differentiate interactions and does not correspond to specific compounds or taxa
